Regulog: DasR - Micrococcineae
Species: Micrococcineae
Database: RegPrecise 3
Biological process: N-acetylglucosamine utilization
Effector: Glucosamine-6-phosphate
Regulator family: GntR/Others
Regulator type: Transcription factor
Regulation mode: repressor
Genomes: Arthrobacter aurescens TC1 (8 genes); Arthrobacter sp. FB24 (8 genes); Arthrobacter chlorophenolicus A6 (2 genes); Beutenbergia cavernae DSM 12333 (6 genes)
Most common sites: ACTGGTTATAACCAGT, AGTGGACATGTCCAAA, AAAGGACTAGACCAAA, CTAGGTATAGACCAAA, ATTGGTCTATGCCAAT, GTTGGTCTAAACCAAT

Regulated gene orthologs, most conserved first:
- dasR (Transcriptional regulator of N-Acetylglucosamine utilization, GntR family): 4 of 4 genomes (AAur_2055, Arth_3517, Achl_1950, Bcav_0433)
- ptsH (Phosphotransferase system, phosphocarrier protein HPr): 3 of 4 genomes (AAur_2212, Arth_2214, Achl_1951)
- nagT (N-Acetyl-D-glucosamine ABC transport system, sugar-binding protein): 1 of 4 genomes (AAur_4092)
- nagU (N-Acetyl-D-glucosamine ABC transport system, permease protein 1): 1 of 4 genomes (AAur_4091)
- nagV (N-Acetyl-D-glucosamine ABC transport system, permease protein 2): 1 of 4 genomes (AAur_4090)
- hex (Beta-hexosaminidase (EC 3.2.1.52)): 1 of 4 genomes (AAur_4089)
- nagK2 (Predicted N-acetylglucosamine kinase, glucokinase-like (EC 2.7.1.59)): 1 of 4 genomes (AAur_2054)
- nagE_A (PTS system N-acetylglucosamine-specific EIIA component): 1 of 4 genomes (Arth_3516)
- nagE_B (PTS system N-acetylglucosamine-specific EIIB component): 1 of 4 genomes (Arth_3515)
- nagE (N-acetylglucosamine-specific phosphotransferase system IIC component): 1 of 4 genomes (Arth_3514)
- nagA (N-acetylglucosamine-6-phosphate deacetylase): 1 of 4 genomes (Arth_3513)
- nagB (Glucosamine-6-phosphate deaminase (EC 3.5.99.6)): 1 of 4 genomes (Arth_3512)
- namT (Predicted N-acetylmannosamine ABC transport system, sugar-binding protein): 1 of 4 genomes (Bcav_0434)
- namU (Predicted N-acetylmannosamine ABC transport system, permease 1): 1 of 4 genomes (Bcav_0435)
- namV (Predicted N-acetylmannosamine ABC transport system, permease 2): 1 of 4 genomes (Bcav_0436)
- nanE (N-acetylmannosamine-6-phosphate 2-epimerase (EC 5.1.3.9)): 1 of 4 genomes (Bcav_0437)
- nanK (N-acetylmannosamine kinase (EC 2.7.1.60)): 1 of 4 genomes (Bcav_0438)
